Reaction: (Z,S)-Cinerolone + Chrysanthemoyl-CoA <=> Cinerin I
KEGG reaction R13665

[Equation]
(Z,S)-Cinerolone + Chrysanthemoyl-CoA <=> Cinerin I
